# Ammonium transporter Rh type A (gene RHAG, UniProt Q02094, HMDBP01947, locus 6p12.3); also called CD241 antigen, Erythrocyte membrane glycoprotein Rh50, Erythrocyte plasma membrane 50 kDa glycoprotein, Rh family type A glycoprotein, Rh type A glycoprotein, Rh50A, Rhesus blood group family type A glycoprotein, Rhesus blood group-associated ammonia channel, Rhesus blood group-associated glycoprotein

Organism: Homo sapiens
Type: enzyme
Location: Membrane; Multi-pass membrane protein
General function: Involved in ammonium transmembrane transporter activity
Specific function: Associated with rhesus blood group antigen expression. May be part of an oligomeric complex which is likely to have a transport or channel function in the erythrocyte membrane.
Domains: Ammonium_transp (PF00909)

## Associated metabolites
Ammonia

## Gene Ontology
Biological process: cellular ion homeostasis; carbon dioxide transport; bicarbonate transport; small molecule metabolic process
Cellular component: integral to plasma membrane
Component: membrane; cell part
Function: ammonium transmembrane transporter activity; organic cation transmembrane transporter activity; cation transmembrane transporter activity; ion transmembrane transporter activity; substrate-specific transmembrane transporter activity; transmembrane transporter activity; transporter activity
Molecular function: ammonium transmembrane transporter activity; ammonia transmembrane transporter activity
Process: transport; transmembrane transport; establishment of localization

## References
PMID 14574404, PMID 14702039, PMID 1417776, PMID 9442063, PMID 9473510, PMID 3146980, PMID 11062476, PMID 11861637, PMID 14966114, PMID 8563755, PMID 9454778, PMID 9716608, PMID 10467273